Phagocytic pathway in glial cells
Glial phagocytic clearance in Parkinson’s disease. Marie-Eve Tremblay, et al. Mol Neurodegener. 2019;14:16. PMC6451240, F1

Phagocytic pathway in glial cells. Glial cell can recognize and uptake extracellular materials (targets) via specific receptors (receptor-target recognition). Targets are internalized and degraded through the endolysosomal machinery. Several PD-linked proteins intervene in the endolysosomal machinery and are highlighted in red

Possible Homo sapiens genes, matched automatically to the figure's text: AXL, CD33, TREM2, TLR4, MEGF10, CR1, XCR1, CX3CR1, RAB10, VPS35, LRRK2, SYT11, ATP13A2
